MNXR187396: DNA N(6)-methyladenine demethylase

Reaction: formaldehyde + CO2 + succinate + DNA-Adenines = 2-oxoglutarate + an N6-methyladenine in DNA + O2
Mass and charge balanced.
Compounds:
- formaldehyde (MNXM1364673; chebi:16842), CH2O, charge 0, SMILES [H]C([H])=O
- CO2 (MNXM13; chebi:16526), CO2, charge 0, SMILES O=C=O
- succinate (MNXM25; chebi:30031), C4H4O4, charge -2, SMILES O=C([O-])CCC(=O)[O-]
- DNA-Adenines (MNXM511574; seedM:cpd26887), C10H11N5O9P2*2, charge -2, SMILES [*]OP(=O)([O-])OC[C@H]1O[C@@H](N2C=NC3=C(N)N=CN=C32)C[C@@H]1OP(=O)([O-])O[*]
- 2-oxoglutarate (MNXM1368744; chebi:16810), C5H4O5, charge -2, SMILES O=C([O-])CCC(=O)C(=O)[O-]
- an N6-methyladenine in DNA (MNXM731690; metacycM:DNA-Containing-N6-Methyladenine), C11H13N5O9P2*2, charge -2, SMILES [*]OP(=O)([O-])OC[C@H]1O[C@@H](N2C=NC3=C(NC)N=CN=C32)C[C@@H]1OP(=O)([O-])O[*]
- O2 (MNXM735438; chebi:15379), O2, charge 0, SMILES O=O
EC numbers: 1.14.11.51 (DNA N(6)-methyladenine demethylase)

The same reaction in each source database:
- ModelSEED rxn47346: O2 + 2-Oxoglutarate + DNA-6-Methyl-Amino-Purines = CO2 + Succinate + Formaldehyde + DNA-Adenines
